Text mining of the figure suggests these Homo sapiens genes: TFPI, PROC, PROS1, THBD, A2M, HGF, ANXA3, ANXA4

Caption: Schematic illustration of the coagulation pathway and its inhibitor systems. Three pathways are implicated in the classical blood coagulation: (i) intrinsic pathway (ii) extrinsic and (iii) the common pathway. The majority of the molecules identified in this study is in the common pathway. * represents transcripts over-expressed in medium follicular cells associated with developmental competence (M+/ M−). The grey box contains proteins associated with anticoagulation. Xa, factor Xa; PL, phospholipids; Ca, calcium.
Paper: Transcriptional characteristics of different sized follicles in relation to embryo transferability: potential role of hepatocyte growth factor signalling. A.L. Nivet, et al. Mol Hum Reprod. 2016 Jul;22(7):475-484. PMC4941807, Figure 5
Pathway figure: Schematic illustration of the coagulation pathway and its inhibitor systems
